regulation of target gene expression by AP-1 ( Toll-like receptor signaling pathway (through ECSIT, MEKK1, MKKs, p38 cascade) )

Organism: Homo sapiens
Source: INOH (Pathway Commons 12) MI0015348

Evidence (PubMed): 14665666

Steps in order:

Step 1. Binding
Inputs: ATF-2_p {phosphorylated at 71, phosphorylated at 69} + target gene {form 4}
Outputs: ATF-2:target gene complex
Location: nucleus
Where:
  ATF-2_p: any of ATF2
  target gene {form 4} = complex of coding region (IMR_0100839) (DNA), CRE (IGS_0000001) (DNA)
  ATF-2:target gene complex = complex of target gene {form 4}, ATF-2_p {phosphorylated at 71, phosphorylated at 69}
Evidence (PubMed): 14665666, 11274345
Follows, from another pathway: p38 cascade ( Toll-like receptor signaling pathway (through ECSIT, MEKK1, MKKs, p38 cascade) )
Next: step 2

Step 2. Transcription
Template: coding region (IMR_0100839) (DNA)
Product: transcript (IGS_0000037) (RNA)
Location: nucleus
Evidence (PubMed): 12620219

Genes (4): ATF2, IGS_0000001, IGS_0000037, IMR_0100839